1-O-alkyl-2-acetyl-sn-glycero-3-phosphocholine
==============================================

SwissLipids class SLM:000390119.
Parent class: 1-O-alkyl-2-acyl-sn-glycero-3-phosphocholine
Formula: C10H21NO7PR
SMILES: CC(=O)O[C@H](CO[*])COP([O-])(=O)OCC[N+](C)(C)C
ChEBI: CHEBI:36707
PMIDs: 10066756, 10393212, 7700381, 8016111

H2O + 1-O-alkyl-2-acetyl-sn-glycero-3-phosphocholine => 1-O-alkyl-sn-glycero-3-phosphocholine + H+ + acetate (RHEA:17778), catalysed by PLA2G7 (Homo sapiens), LCAT (Homo sapiens), Lcat (Mus musculus)
1 1-hexadecanoyl-sn-glycero-3-phosphocholine + 1 1-O-alkyl-2-acetyl-sn-glycero-3-phosphocholine => 1 1-hexadecanoyl-2-acetyl-sn-glycero-3-phosphocholine + 1 1-O-alkyl-sn-glycero-3-phosphocholine (RHEA:53637), catalysed by LCAT (Homo sapiens)
Proteins acting on it or on its members in Homo sapiens (Human): PLA2G7 (Platelet-activating factor acetylhydrolase), LCAT (Phosphatidylcholine-sterol acyltransferase)
Proteins acting on it or on its members in Mus musculus (Mouse): Lcat (Phosphatidylcholine-sterol acyltransferase)